Organism: Arabidopsis thaliana
Source: GreenCells
Tissue: root

Published markers (7):
- NAC070 (NAC domain containing protein 70): BRN2; https://doi.org/10.1016/j.devcel.2022.01.008
- AT5G54370 (Late embryogenesis abundant (LEA) protein-like protein): -; https://doi.org/10.1016/j.molp.2021.01.001
- RCP1 (root cap 1 (RCP1)): MEX1; https://doi.org/10.1104/pp.18.01482
- AT1G17400 (uncharacterized protein): DRO3/LZY2; https://doi.org/10.1016/j.devcel.2022.01.008
- AT5G48130 (Phototropic-responsive NPH3 family protein): AT5G48130; https://doi.org/10.1016/j.devcel.2022.01.008
- NAC015 (NAC domain containing protein 15): BRN1; https://doi.org/10.1016/j.devcel.2022.01.008
- SMB (NAC (No Apical Meristem) domain transcriptional regulator superfamily protein): ANAC033; https://doi.org/10.1016/j.molp.2019.04.004

Cell type: Root cap, root
